Reaction: 4-methyl-3-hydroxy-pentanoyl-ACP + NADP(+) = 4-methyl-3-oxo-pentanoyl-ACP + NADPH
Not balanced or not checked.
Compounds:
- 4-methyl-3-hydroxy-pentanoyl-ACP (MNXM1091963; biggM:4m3hpAPC)
- NADP(+) (MNXM5; chebi:58349), C21H25N7O17P3, charge -3, SMILES NC(=O)C1=CC=C[N+]([C@@H]2O[C@H](COP(=O)([O-])OP(=O)([O-])OC[C@H]3O[C@@H](N4C=NC5=C4N=CN=C5N)[C@H](OP(=O)([O-])[O-])[C@@H]3O)[C@@H](O)[C@H]2O)=C1
- 4-methyl-3-oxo-pentanoyl-ACP (MNXM1091965; biggM:4m3opACP)
- NADPH (MNXM738702; chebi:57783), C21H26N7O17P3, charge -4, SMILES NC(=O)C1=CN([C@@H]2O[C@H](COP(=O)([O-])OP(=O)([O-])OC[C@H]3O[C@@H](N4C=NC5=C4N=CN=C5N)[C@H](OP(=O)([O-])[O-])[C@@H]3O)[C@@H](O)[C@H]2O)C=CC1

The same reaction in each source database:
- BiGG: Nicotinamide adenine dinucleotide phosphate + 4-methyl-3-hydroxy-pentanoyl-ACP = H+ + Nicotinamide adenine dinucleotide phosphate - reduced + 4-methyl-3-oxo-pentanoyl-ACP

Names: 4-methyl-3-oxo-pentanoyl-ACP NADP oxidoreductase

Source identifiers: BiGG 4M3OPAO
MetaNetX MNXR154028
